# C1c-C5a:*-*:C8y+C8y+O1a-C8y+C8y+O5a
KEGG reaction class RC02647 (atom-type changes at the reaction centre, the different atoms and the matched atoms)

[Substrate-product pairs]
* 4,4'-Dihydroxybenzophenone / Bis(4-hydroxyphenyl)methanol

[Reactions]
* Bis(4-hydroxyphenyl)methanol <=> 4,4'-Dihydroxybenzophenone (R09103)

[Pathways]
* Bisphenol degradation (rn00363)
* Microbial metabolism in diverse environments (rn01120)
